dihydroneopterin triphosphate pyrophosphohydrolase
KEGG ortholog K19965
Symbol: folQ
EC: 3.6.1.67

[Reactions catalysed]
7,8-Dihydroneopterin 3'-triphosphate + H2O <=> Dihydroneopterin phosphate + Diphosphate (R04638)

[Pathways]
Folate biosynthesis (map00790)
Metabolic pathways (map01100)
Biosynthesis of cofactors (map01240)

[Modules]
Tetrahydrofolate biosynthesis, GTP => THF (M00126)

[Functional classification]
Enzymes > 3. Hydrolases > 3.6  Acting on acid anhydrides > 3.6.1  In phosphorus-containing anhydrides > 3.6.1.67  dihydroneopterin triphosphate diphosphatase

[Cross-references]
COG: COG1051

[References]
Klaus SM et al. A nudix enzyme removes pyrophosphate from dihydroneopterin triphosphate in the folate synthesis pathway of bacteria and plants. J Biol Chem 280:5274-80 (2005) doi:10.1074/jbc.M413759200
